MNXR161172: Phospholipid: diacylglycerol acyltransferase (20:5(5Z,8Z,11Z,14Z,17Z)/20:5(5Z,8Z,11Z,14Z,17Z)/16:0)

Reaction: 1,2-Diacyl-sn-glycerol(20:5(5Z,8Z,11Z,14Z,17Z)/20:5(5Z,8Z,11Z,14Z,17Z)) + 1,2-dihexadecanoyl-sn-glycero-3-phosphoethanolamine = Triacylglycerol (20:5(5Z,8Z,11Z,14Z,17Z)/20:5(5Z,8Z,11Z,14Z,17Z)/16:0) + 1-hexadecanoyl-sn-glycero-3-phosphoethanolamine
Not balanced or not checked.
Compounds:
- 1,2-Diacyl-sn-glycerol(20:5(5Z,8Z,11Z,14Z,17Z)/20:5(5Z,8Z,11Z,14Z,17Z)) (MNXM1091561; biggM:12dgr205n3)
- 1,2-dihexadecanoyl-sn-glycero-3-phosphoethanolamine (MNXM32178; chebi:73005), C37H74NO8P, charge 0, SMILES CCCCCCCCCCCCCCCC(=O)OC[C@H](COP(=O)([O-])OCC[NH3+])OC(=O)CCCCCCCCCCCCCCC
- Triacylglycerol (20:5(5Z,8Z,11Z,14Z,17Z)/20:5(5Z,8Z,11Z,14Z,17Z)/16:0) (MNXM1094226; biggM:tag205n3205n3160)
- 1-hexadecanoyl-sn-glycero-3-phosphoethanolamine (MNXM32511; chebi:73004), C21H44NO7P, charge 0, SMILES CCCCCCCCCCCCCCCC(=O)OC[C@@H](O)COP(=O)([O-])OCC[NH3+]

The same reaction in each source database:
- BiGG PLDAGAT_EPA_EPA_PALM_PE_10_c (Phospholipid: diacylglycerol acyltransferase (20:5(5Z,8Z,11Z,14Z,17Z)/20:5(5Z,8Z,11Z,14Z,17Z)/16:0)): 1-Acyl-sn-glycero-3-phosphoethanolamine (n-C16:0) + Triacylglycerol (20:5(5Z,8Z,11Z,14Z,17Z)/20:5(5Z,8Z,11Z,14Z,17Z)/16:0) = Phosphatidylethanolamine (dihexadecanoyl, n-C16:0) + 1,2-Diacyl-sn-glycerol(20:5(5Z,8Z,11Z,14Z,17Z)/20:5(5Z,8Z,11Z,14Z,17Z))
